Curated chemical-gene interactions, Comparative Toxicogenomics Database (part 2 of 4)
Organism: Mus musculus

- 2-(4-morpholinyl)-8-phenyl-4H-1-benzopyran-4-one promotes the reaction [the compound results in decreased expression of and results in decreased activity of GPX4 protein] (PMID 38174997)
- MYC protein inhibits the reaction [the compound results in decreased expression of and results in decreased activity of GPX4 protein] (PMID 38174997)
- the compound results in decreased expression of and results in decreased activity of GPX4 protein (PMID 38174997)
- salvianolic acid A inhibits the reaction [the compound results in decreased expression of GPX4 protein] (PMID 39047806)
- [[the compound co-treated with Oleic Acid] co-treated with IFNA2 protein alternative form] results in decreased expression of HMGCR protein (PMID 31299271)
- [amlexanox co-treated with the compound] results in increased expression of HMOX1 mRNA (PMID 32905826)
- 4-phenylbutyric acid inhibits the reaction [the compound results in increased expression of HSPA5 mRNA] (PMID 36030031)
- 4-phenylbutyric acid inhibits the reaction [the compound results in increased expression of HSPA5 protein] (PMID 36030031)
- MIR497 affects the reaction [SNHG14 affects the reaction [[Oleic Acid co-treated with the compound] results in increased expression of HSPA5 protein]] (PMID 37009739)
- obeticholic acid inhibits the reaction [the compound results in increased expression of HSPA5 protein] (PMID 26655953)
- [Oleic Acid co-treated with the compound] results in increased expression of HSPA5 protein (PMID 37009739)
- SNHG14 affects the reaction [[Oleic Acid co-treated with the compound] results in increased expression of HSPA5 protein] (PMID 37009739)
- trigonelline inhibits the reaction [the compound results in increased expression of HSPA5 protein] (PMID 30208301)
- [the compound co-treated with 1-Methyl-3-isobutylxanthine co-treated with Dexamethasone co-treated with INS1 protein] results in increased expression of ID3 mRNA (PMID 34968464)
- the compound inhibits the reaction [sodium arsenite results in increased expression of ID3 mRNA] (PMID 34968464)
- [sodium arsenite co-treated with the compound co-treated with 1-Methyl-3-isobutylxanthine co-treated with Dexamethasone co-treated with INS1 protein] results in increased expression of ID3 mRNA (PMID 34968464)
- sodium arsenite inhibits the reaction [the compound results in decreased expression of ID3 mRNA] (PMID 34968464)
- sodium arsenite promotes the reaction [[the compound co-treated with 1-Methyl-3-isobutylxanthine co-treated with Dexamethasone co-treated with INS1 protein] results in increased expression of ID3 mRNA] (PMID 34968464)
- amlexanox inhibits the reaction [the compound results in increased expression of IFNB1 mRNA] (PMID 32905826)
- pitavastatin inhibits the reaction [the compound results in increased expression of IFNB1 mRNA] (PMID 18323514)
- Pravastatin inhibits the reaction [the compound results in increased expression of IFNB1 mRNA] (PMID 18323514)
- amlexanox inhibits the reaction [the compound results in increased phosphorylation of IKBKE protein] (PMID 32905826)
- amlexanox affects the reaction [the compound affects the expression of IL10 mRNA] (PMID 32905826)
- amlexanox inhibits the reaction [the compound results in decreased expression of IL10 protein] (PMID 32905826)
- mifobate affects the reaction [the compound affects the expression of IL10 mRNA] (PMID 32905826)
- 4-(4-fluorophenyl)sulfonyl-5-methylthio-2-phenyloxazole analog inhibits the reaction [[the compound co-treated with Lipopolysaccharides] results in increased secretion of IL1B protein] (PMID 29650965)
- 4-(4-fluorophenyl)sulfonyl-5-methylthio-2-phenyloxazole inhibits the reaction [[the compound co-treated with Lipopolysaccharides] results in increased expression of and results in increased cleavage of IL1B protein] (PMID 29650965)
- 4-(4-fluorophenyl)sulfonyl-5-methylthio-2-phenyloxazole inhibits the reaction [[the compound co-treated with Lipopolysaccharides] results in increased secretion of IL1B protein] (PMID 29650965)
- amlexanox inhibits the reaction [the compound results in increased expression of IL1B mRNA] (PMID 32905826)
- amlexanox inhibits the reaction [the compound results in increased secretion of IL1B protein] (PMID 32905826)
- baicalin inhibits the reaction [the compound results in increased secretion of IL1B protein] (PMID 29031535)
- CA 074 methyl ester inhibits the reaction [the compound results in increased expression of IL1B protein] (PMID 27689324)
- MIR497 affects the reaction [SNHG14 affects the reaction [[Oleic Acid co-treated with the compound] results in increased expression of IL1B protein]] (PMID 37009739)
- NLRP3 inhibits the reaction [the compound results in increased expression of IL1B protein] (PMID 27689324)
- [Oleic Acid co-treated with the compound] results in increased expression of IL1B protein (PMID 37009739)
- [the compound co-treated with lipopolysaccharide, Escherichia coli O111 B4] results in increased secretion of IL1B protein (PMID 29753610)
- [the compound co-treated with Lipopolysaccharides] results in increased expression of and results in increased cleavage of IL1B protein (PMID 29650965)
- [the compound co-treated with Lipopolysaccharides] results in increased secretion of IL1B protein (PMID 29650965)
- Silymarin inhibits the reaction [[the compound co-treated with lipopolysaccharide, Escherichia coli O111 B4] results in increased secretion of IL1B protein] (PMID 29753610)
- SNHG14 affects the reaction [[Oleic Acid co-treated with the compound] results in increased expression of IL1B protein] (PMID 37009739)
- ursodoxicoltaurine inhibits the reaction [the compound results in increased secretion of IL1B protein] (PMID 29031535)
- amlexanox inhibits the reaction [the compound results in increased expression of IL6 mRNA] (PMID 32905826)
- amlexanox inhibits the reaction [the compound results in increased secretion of IL6 protein] (PMID 32905826)
- baicalin inhibits the reaction [the compound results in increased secretion of IL6 protein] (PMID 29031535)
- MIR497 affects the reaction [SNHG14 affects the reaction [[Oleic Acid co-treated with the compound] results in increased expression of IL6 protein]] (PMID 37009739)
- [Oleic Acid co-treated with the compound] results in increased expression of IL6 protein (PMID 37009739)
- [the compound co-treated with Ethanol] results in increased expression of IL6 mRNA (PMID 37271273)
- [the compound co-treated with Ethanol] results in increased secretion of IL6 protein (PMID 37271273)
- pitavastatin inhibits the reaction [the compound results in increased expression of IL6 mRNA] (PMID 18323514)
- Pravastatin inhibits the reaction [the compound results in increased expression of IL6 mRNA] (PMID 18323514)
- SNHG14 affects the reaction [[Oleic Acid co-treated with the compound] results in increased expression of IL6 protein] (PMID 37009739)
- ursodoxicoltaurine inhibits the reaction [the compound results in increased secretion of IL6 protein] (PMID 29031535)
- [1-Methyl-3-isobutylxanthine co-treated with butylbenzyl phthalate co-treated with INS protein] results in increased abundance of the compound analog (PMID 26820058)
- [1-Methyl-3-isobutylxanthine co-treated with Dexamethasone co-treated with INS protein] results in increased abundance of the compound analog (PMID 26820058)
- FR900359 inhibits the reaction [the compound promotes the reaction [Glucose results in increased secretion of INS1 protein]] (PMID 37217659)
- isosteviol inhibits the reaction [the compound inhibits the reaction [Glucose results in increased secretion of INS1 protein]] (PMID 22479612)
- [Oleic Acid co-treated with the compound] inhibits the reaction [INS1 protein inhibits the reaction [[Cyclic AMP co-treated with Dexamethasone] results in increased expression of PEPCK protein]] (PMID 26847930)
- [the compound co-treated with 1-Methyl-3-isobutylxanthine co-treated with Dexamethasone co-treated with INS1 protein] results in decreased expression of LEP mRNA (PMID 34968464)
- [the compound co-treated with 1-Methyl-3-isobutylxanthine co-treated with Dexamethasone co-treated with INS1 protein] results in decreased expression of NFYC mRNA (PMID 34968464)
- [the compound co-treated with 1-Methyl-3-isobutylxanthine co-treated with Dexamethasone co-treated with INS1 protein] results in decreased expression of SIRT1 mRNA (PMID 34968464)
- [the compound co-treated with 1-Methyl-3-isobutylxanthine co-treated with Dexamethasone co-treated with INS1 protein] results in decreased expression of TFAP2B mRNA (PMID 34968464)
- [the compound co-treated with 1-Methyl-3-isobutylxanthine co-treated with Dexamethasone co-treated with INS1 protein] results in decreased secretion of LEP protein (PMID 34968464)
- the compound inhibits the reaction [Glucose results in increased secretion of INS1 protein] (PMID 22479612)
- the compound inhibits the reaction [[sodium arsenite co-treated with 1-Methyl-3-isobutylxanthine co-treated with Dexamethasone co-treated with INS1 protein] results in decreased expression of TFAP2B mRNA] (PMID 34968464)
- the compound promotes the reaction [Glucose results in increased secretion of INS1 protein] (PMID 37217659)
- the compound promotes the reaction [[sodium arsenite co-treated with 1-Methyl-3-isobutylxanthine co-treated with Dexamethasone co-treated with INS1 protein] results in decreased expression of SIRT1 mRNA] (PMID 34968464)
- [sodium arsenite co-treated with the compound co-treated with 1-Methyl-3-isobutylxanthine co-treated with Dexamethasone co-treated with INS1 protein] results in decreased expression of and results in decreased secretion of LEP protein (PMID 34968464)
- [sodium arsenite co-treated with the compound co-treated with 1-Methyl-3-isobutylxanthine co-treated with Dexamethasone co-treated with INS1 protein] results in decreased expression of LEP mRNA (PMID 34968464)
- [sodium arsenite co-treated with the compound co-treated with 1-Methyl-3-isobutylxanthine co-treated with Dexamethasone co-treated with INS1 protein] results in decreased expression of NFYC mRNA (PMID 34968464)
- [sodium arsenite co-treated with the compound co-treated with 1-Methyl-3-isobutylxanthine co-treated with Dexamethasone co-treated with INS1 protein] results in decreased expression of PPARG mRNA (PMID 34968464)
- sodium arsenite promotes the reaction [[the compound co-treated with 1-Methyl-3-isobutylxanthine co-treated with Dexamethasone co-treated with INS1 protein] results in decreased expression of LEP mRNA] (PMID 34968464)
- sodium arsenite promotes the reaction [[the compound co-treated with 1-Methyl-3-isobutylxanthine co-treated with Dexamethasone co-treated with INS1 protein] results in decreased expression of SIRT1 mRNA] (PMID 34968464)
- YM-254890 inhibits the reaction [the compound promotes the reaction [Glucose results in increased secretion of INS1 protein]] (PMID 37217659)
- the compound inhibits the reaction [Glucose results in increased expression of INS2 mRNA alternative form] (PMID 22558381)
- amlexanox inhibits the reaction [the compound results in increased phosphorylation of IRF3 protein] (PMID 32905826)
- pitavastatin inhibits the reaction [the compound results in increased phosphorylation of IRF3 protein] (PMID 18323514)
- Pravastatin inhibits the reaction [the compound results in increased phosphorylation of IRF3 protein] (PMID 18323514)
- candesartan inhibits the reaction [the compound results in decreased phosphorylation of IRS2 protein] (PMID 21255808)
- [the compound co-treated with sodium arsenite] results in decreased expression of LEP mRNA (PMID 34968464)
- [the compound co-treated with sodium arsenite] results in decreased expression of LEP protein (PMID 34968464)
- the compound inhibits the reaction [sodium arsenite results in decreased secretion of LEP protein] (PMID 34968464)
- [LIPC gene mutant form co-treated with LIPG gene mutant form] results in decreased abundance of the compound (PMID 24777581)
- LIPC gene mutant form results in decreased abundance of the compound (PMID 24777581)
- the compound inhibits the reaction [Glucose results in increased expression of MAFA mRNA] (PMID 22558381)
- carnosol inhibits the reaction [the compound results in increased expression of MAP3K5 protein] (PMID 34678374)
- PRDX3 protein inhibits the reaction [the compound results in increased expression of MAP3K5 protein] (PMID 34678374)
- PRDX3 protein promotes the reaction [carnosol inhibits the reaction [the compound results in increased expression of MAP3K5 protein]] (PMID 34678374)
- Quercetin inhibits the reaction [the compound results in increased phosphorylation of MAPK1 protein] (PMID 25614714)
- Quercetin inhibits the reaction [the compound results in increased phosphorylation of MAPK3 protein] (PMID 25614714)
- carnosol inhibits the reaction [the compound results in increased phosphorylation of MAPK8 protein] (PMID 34678374)
- Chromium inhibits the reaction [the compound results in increased phosphorylation of MAPK8 protein] (PMID 21134603)
- PRDX3 protein inhibits the reaction [the compound results in increased phosphorylation of MAPK8 protein] (PMID 34678374)
- PRDX3 protein promotes the reaction [carnosol inhibits the reaction [the compound results in increased phosphorylation of MAPK8 protein]] (PMID 34678374)
- carnosol inhibits the reaction [the compound results in increased phosphorylation of MAPK9 protein] (PMID 34678374)
- Chromium inhibits the reaction [the compound results in increased phosphorylation of MAPK9 protein] (PMID 21134603)
- PRDX3 protein inhibits the reaction [the compound results in increased phosphorylation of MAPK9 protein] (PMID 34678374)
- PRDX3 protein promotes the reaction [carnosol inhibits the reaction [the compound results in increased phosphorylation of MAPK9 protein]] (PMID 34678374)
- METTL3 protein affects the reaction [the compound promotes the reaction [Cadmium results in decreased expression of STRA8 mRNA]] (PMID 36084736)
- METTL3 protein affects the reaction [the compound promotes the reaction [Cadmium results in decreased expression of STRA8 protein]] (PMID 36084736)
- the compound promotes the reaction [Cadmium results in increased expression of METTL3 protein] (PMID 36084736)
- phenyl-N-tert-butylnitrone inhibits the reaction [the compound promotes the reaction [Cadmium results in increased expression of METTL3 protein]] (PMID 36084736)
- carnosol inhibits the reaction [the compound results in decreased expression of MFN2 protein] (PMID 34678374)
- PRDX3 protein inhibits the reaction [the compound results in decreased expression of MFN2 protein] (PMID 34678374)
- PRDX3 protein promotes the reaction [carnosol inhibits the reaction [the compound results in decreased expression of MFN2 protein]] (PMID 34678374)
- 7,14-dihydroxydocosa-4,8,10,12,16,19-hexaenoic acid inhibits the reaction [the compound results in increased expression of MGAT1 mRNA] (PMID 29414781)
- MIR497 affects the reaction [SNHG14 affects the reaction [[Oleic Acid co-treated with the compound] results in increased expression of TNF protein]] (PMID 37009739)
- [Oleic Acid co-treated with the compound] results in decreased expression of MIR497 mRNA (PMID 37009739)
- SNHG14 affects the reaction [[Oleic Acid co-treated with the compound] results in decreased expression of MIR497 mRNA] (PMID 37009739)
- [the compound co-treated with Ethanol] results in increased expression of MMP1B mRNA (PMID 37271273)
- trigonelline inhibits the reaction [the compound results in increased phosphorylation of MTOR protein] (PMID 30208301)
- MYC protein inhibits the reaction [the compound results in decreased expression of SLC7A11 protein] (PMID 38174997)
- MYC protein inhibits the reaction [the compound results in decreased phosphorylation of PIK3CG protein] (PMID 38174997)
- 2-(4-morpholinyl)-8-phenyl-4H-1-benzopyran-4-one promotes the reaction [the compound results in decreased expression of NFE2L2 protein] (PMID 38174997)
- [Oleic Acid co-treated with the compound] results in decreased expression of NFE2L2 mRNA (PMID 26847930)
- Quercetin inhibits the reaction [the compound results in decreased phosphorylation of NFKBIA protein] (PMID 25614714)
- baicalin inhibits the reaction [the compound results in increased expression of NLRP3 protein] (PMID 29031535)
- ursodoxicoltaurine inhibits the reaction [the compound results in increased expression of NLRP3 protein] (PMID 29031535)
- amlexanox inhibits the reaction [the compound results in increased expression of NOS2 mRNA] (PMID 32905826)
- amlexanox inhibits the reaction [the compound results in increased expression of NOS2 protein] (PMID 32905826)
- mifobate inhibits the reaction [amlexanox inhibits the reaction [the compound results in increased expression of NOS2 mRNA]] (PMID 32905826)
- pitavastatin inhibits the reaction [the compound results in increased expression of NOS2 mRNA] (PMID 18323514)
- Pravastatin inhibits the reaction [the compound results in increased expression of NOS2 mRNA] (PMID 18323514)
- the compound promotes the reaction [Cadmium results in increased expression of NOX4 protein] (PMID 36084736)
- phenyl-N-tert-butylnitrone inhibits the reaction [the compound promotes the reaction [Cadmium results in increased expression of NOX4 protein]] (PMID 36084736)
- acanthoic acid inhibits the reaction [the compound results in decreased expression of NR1H2 mRNA] (PMID 31421115)
- acanthoic acid inhibits the reaction [the compound results in decreased expression of NR1H2 protein] (PMID 31421115)
- GW 3965 inhibits the reaction [the compound results in decreased expression of NR1H2 mRNA] (PMID 31421115)
- GW 3965 inhibits the reaction [the compound results in decreased expression of NR1H2 protein] (PMID 31421115)
- morroniside inhibits the reaction [the compound results in decreased expression of NR1H2 mRNA] (PMID 34485530)
- morroniside inhibits the reaction [the compound results in decreased expression of NR1H2 protein] (PMID 34485530)
- pregna-4,17-diene-3,16-dione promotes the reaction [the compound results in decreased expression of NR1H2 mRNA] (PMID 31421115)
- acanthoic acid inhibits the reaction [the compound results in decreased expression of NR1H3 mRNA] (PMID 31421115)
- acanthoic acid inhibits the reaction [the compound results in decreased expression of NR1H3 protein] (PMID 31421115)
- GW 3965 inhibits the reaction [the compound results in decreased expression of NR1H3 mRNA] (PMID 31421115)
- GW 3965 inhibits the reaction [the compound results in decreased expression of NR1H3 protein] (PMID 31421115)
- acanthoic acid inhibits the reaction [the compound results in decreased expression of NR1H4 mRNA] (PMID 31421115)
- acanthoic acid inhibits the reaction [the compound results in decreased expression of NR1H4 protein] (PMID 31421115)
- GW 3965 inhibits the reaction [the compound results in decreased expression of NR1H4 mRNA] (PMID 31421115)
- GW 3965 inhibits the reaction [the compound results in decreased expression of NR1H4 protein] (PMID 31421115)
- pregna-4,17-diene-3,16-dione promotes the reaction [the compound results in decreased expression of NR1H4 mRNA] (PMID 31421115)
- NR1I2 protein affects the abundance of the compound (PMID 38971454)
- [Oleic Acid co-treated with the compound] results in decreased expression of NRF1 mRNA (PMID 26847930)
- carnosol inhibits the reaction [the compound results in increased expression of PARP1 protein modified form] (PMID 34678374)
- PRDX3 protein inhibits the reaction [the compound results in increased expression of PARP1 protein modified form] (PMID 34678374)
- PRDX3 protein promotes the reaction [carnosol inhibits the reaction [the compound results in increased expression of PARP1 protein modified form]] (PMID 34678374)
- trigonelline inhibits the reaction [the compound results in increased cleavage of PARP1 protein] (PMID 30208301)
- the compound inhibits the reaction [Glucose results in increased expression of PDX1 mRNA] (PMID 22558381)
- PEX11A gene mutant form results in increased abundance of the compound (PMID 30585412)
- trigonelline inhibits the reaction [the compound results in increased expression of PLIN1 protein] (PMID 30208301)
- amlexanox inhibits the reaction [the compound results in decreased expression of PPARA mRNA] (PMID 32905826)
- amlexanox inhibits the reaction [the compound results in decreased expression of PPARA protein] (PMID 32905826)
- amlexanox promotes the reaction [the compound results in increased expression of PPARA protein] (PMID 32905826)
- [decabromobiphenyl ether co-treated with osteum co-treated with the compound] results in increased expression of PPARA protein (PMID 34757160)
- Diethylhexyl Phthalate inhibits the reaction [PPARA protein affects the abundance of the compound] (PMID 23619606)
- [osteum co-treated with the compound] results in increased expression of PPARA protein (PMID 34757160)
- the compound inhibits the reaction [obeticholic acid results in increased expression of PPARA mRNA] (PMID 26655953)
- PPARA protein affects the abundance of the compound (PMID 23619606)
- PPARA protein promotes the reaction [[GW 7647 results in increased oxidation of the compound] which results in increased abundance of Carbon Dioxide] (PMID 21324916)
- PPARA protein promotes the reaction [[GW 7647 results in increased oxidation of the compound] which results in increased abundance of Fatty Acids metabolite] (PMID 21324916)
- [the compound co-treated with Ethanol] results in increased expression of PPARG mRNA (PMID 37271273)
- [the compound co-treated with sodium arsenite] results in decreased expression of PPARG mRNA (PMID 34968464)
- trigonelline inhibits the reaction [the compound results in increased expression of PPARG protein] (PMID 30208301)
- morroniside inhibits the reaction [the compound results in decreased expression of PPARGC1A mRNA] (PMID 34485530)
- morroniside inhibits the reaction [the compound results in decreased expression of PPARGC1A protein] (PMID 34485530)
- [Oleic Acid co-treated with the compound] results in decreased expression of PPARGC1A mRNA (PMID 26847930)
- carnosol inhibits the reaction [the compound results in decreased expression of PRDX3 protein] (PMID 34678374)
- acanthoic acid inhibits the reaction [the compound results in increased expression of SCD1 mRNA] (PMID 31421115)
- decabromobiphenyl ether promotes the reaction [[osteum co-treated with the compound] results in increased expression of SCD1 protein] (PMID 34757160)
- GW 3965 inhibits the reaction [the compound results in increased expression of SCD1 mRNA] (PMID 31421115)
- [osteum co-treated with the compound] results in increased expression of SCD1 protein (PMID 34757160)
- pregna-4,17-diene-3,16-dione inhibits the reaction [the compound results in increased expression of SCD1 mRNA] (PMID 31421115)
- kaempferol-3-O-rutinoside inhibits the reaction [the compound results in decreased expression of SIRT1 protein] (PMID 36223844)
- the compound inhibits the reaction [sodium arsenite results in increased expression of SIRT1 mRNA] (PMID 34968464)
- sodium arsenite inhibits the reaction [the compound results in increased expression of SIRT1 mRNA] (PMID 34968464)
- kaempferol-3-O-rutinoside inhibits the reaction [the compound results in decreased localization of SLC2A4 protein] (PMID 36223844)
- 2-(4-morpholinyl)-8-phenyl-4H-1-benzopyran-4-one promotes the reaction [the compound results in decreased expression of SLC7A11 protein] (PMID 38174997)
- [Oleic Acid co-treated with the compound] results in increased expression of SNHG14 mRNA (PMID 37009739)
- SNHG14 affects the reaction [[Oleic Acid co-treated with the compound] results in increased expression of TNF protein] (PMID 37009739)
- trigonelline inhibits the reaction [the compound results in increased expression of SQSTM1 protein] (PMID 30208301)
- acanthoic acid inhibits the reaction [the compound results in increased expression of SREBF1 mRNA] (PMID 31421115)
- acanthoic acid inhibits the reaction [the compound results in increased expression of SREBF1 protein] (PMID 31421115)
- amlexanox inhibits the reaction [the compound results in increased expression of SREBF1 mRNA] (PMID 32905826)
- decabromobiphenyl ether promotes the reaction [[osteum co-treated with the compound] results in increased expression of SREBF1 protein] (PMID 34757160)
- GW 3965 inhibits the reaction [the compound results in increased expression of SREBF1 mRNA] (PMID 31421115)
- GW 3965 inhibits the reaction [the compound results in increased expression of SREBF1 protein] (PMID 31421115)

Compound: Palmitic Acid (MeSH D019308)
